Protein: TLR3 (toll like receptor 3)
Organism: Homo sapiens
Source: PhosphoSitePlus regulatory sites
Protein type: Membrane protein, integral; Receptor, cytokine
UniProt: O15455

Modified sites with a known effect (3):
- Y759 phosphorylation: EQFEYAAyIIHAYKD | domain TIR | function: molecular association, regulation; phosphorylation | process: signaling pathway regulation; transcription, altered | protein binding: TICAM1 (induced) | note: antiviral TLR3 signaling; increases phosphorylation of some NFKB sites | PMID 12509442; 17178723; 22810896
- K831 ubiquitylation: DPLCKRFkVHHAVQQ | domain TIR | function: molecular association, regulation; intracellular localization | process: signaling pathway regulation | protein binding: VPS36 (induced); STAM2 (induced); STAM1 (induced); Hrs (induced) | note: TLR3-mediated signaling, TLR3 trafficking from the Golgi apparatus to endosomes, sorting of polyubiquitinated TLR3 by the ESCRT complexes | PMID 32878999
- Y858 phosphorylation: FLEEIPDyKLNHALC | domain TIR | function: molecular association, regulation | process: signaling pathway regulation | protein binding: TICAM1 (induced) | note: antiviral TLR3 signaling | PMID 22810896
